Pathway: trehalose biosynthesis
Organism: Salmonella typhimurium (strain LT2 / SGSC1412 / ATCC 700720)

Class: Glycan biosynthesis

Member: Trehalose-6-phosphate synthase, gene otsA (STM1928), UniProt P0CL06, EC 2.4.1.15
  D-glucose 6-phosphate + UDP-alpha-D-glucose = alpha,alpha-trehalose 6-phosphate + UDP + H(+) [RHEA:18889]
  Evidence for the pathway: by similarity
Member: Trehalose-phosphate phosphatase, gene otsB (STM1929), UniProt P0CL50, EC 3.1.3.12
  alpha,alpha-trehalose 6-phosphate + H2O = alpha,alpha-trehalose + phosphate [RHEA:23420]
  Cofactors: Mg(2+)
  Function: Removes the phosphate from trehalose 6-phosphate to produce free trehalose.
